# Probable phosphatidylinositol 4-phosphate 5-kinase MSS4 (MSS4, UniProt P38994)

Organism: Saccharomyces cerevisiae S288C
EC: 2.7.1.68

## Reactions catalysed
PIP(18:0/20:4(5Z,8Z,11Z,14Z)) + Phosphate => PIP2(18:0/20:4(5Z,8Z,11Z,14Z))

## Function
Catalyzes the phosphorylation of phosphatidylinositol 4-phosphate on the fifth hydroxyl of the myo-inositol ring, to form phosphatidylinositol 4,5-bisphosphate. Acts downstream of STT4, but in a pathway that does not involve PKC1. May be involved in the organization of the actin cytoskeleton.